Progesterone
Oryzias latipes, Comparative Toxicogenomics Database, MeSH D011374

Progesterone results in increased expression of mRNA:
- NR3C1, NR3C2 (PMID 25056680)

Effects on cell and tissue processes:
- Progesterone results in increased negative regulation of fertilization, in Ovum (PMID 33486801)
